# GALR1-GPR39-HTR1A complex

Organism: Homo sapiens
Source: CORUM
Cell line: HEK-293S GnTi- cells
Purification: fluorescent resonance energy transfer
Reference: PMID 26365466

GPR39 is a class A G protein-coupled receptor involved in zinc binding and glucose homeostasis regulation, among other physiological processes. GPR39 was originally thought to be the receptor for obestatin peptide but this view has been challenged. However, activation of this receptor by zinc has been clearly established. Zinc can alter receptor-receptor interactions and favor specific receptor interactions. The results suggest that zinc can modulate the formation of specific 5-HT1A-GPR39 and GalR1-5-HT1A-GPR39 heteroreceptor complexes under experimental conditions. The GPR39-5-HT1A heterocomplex has additive functionalities when compared to the monomeric-homomeric receptors upon receptor activation. In addition, the heterocomplex including also GalR1 shows a different behavior, upon exposure to the same agonists. Furthermore, these processes appear to be regulated by zinc. These findings provide a rationale for the antidepressive effect widely described for zinc because pro-depressive heterocomplexes are predominant at low zinc concentration levels. (PMID: 26365466).

Subunits (3):
- GALR1 (galanin receptor 1): Galanin receptor type 1
- GPR39 (G protein-coupled receptor 39): G-protein coupled receptor 39
- HTR1A (5-hydroxytryptamine receptor 1A): 5-hydroxytryptamine receptor 1A

Functions: G protein-coupled receptor signaling pathway; serotonin receptor signaling pathway; glucose homeostasis; G protein-coupled serotonin receptor signaling pathway
Disease: Studies suggest that low GPR39 expression, due to deficient zinc levels, is involved in major depressive disorder (PMID: 26365466).
